3,5-dicaffeoylquinic acid methyl ester
Rattus norvegicus, Comparative Toxicogenomics Database, MeSH C525762

Interactions in context:
- 3,5-dicaffeoylquinic acid methyl ester inhibits the reaction [Hydrogen Peroxide results in increased expression of BAX mRNA] (PMID 25451577)
- 3,5-dicaffeoylquinic acid methyl ester inhibits the reaction [Hydrogen Peroxide results in decreased expression of BCL2 mRNA] (PMID 25451577)
- 3,5-dicaffeoylquinic acid methyl ester inhibits the reaction [Hydrogen Peroxide results in increased activity of CASP3 protein] (PMID 25451577)
- 3,5-dicaffeoylquinic acid methyl ester inhibits the reaction [Hydrogen Peroxide results in increased activity of CAT protein] (PMID 25451577)
- 3,5-dicaffeoylquinic acid methyl ester inhibits the reaction [Hydrogen Peroxide results in increased phosphorylation of MAPK1 protein] (PMID 25451577)
- 3,5-dicaffeoylquinic acid methyl ester inhibits the reaction [Hydrogen Peroxide results in increased phosphorylation of MAPK3 protein] (PMID 25451577)
- 3,5-dicaffeoylquinic acid methyl ester inhibits the reaction [Hydrogen Peroxide results in increased phosphorylation of NFKBIA protein] (PMID 25451577)

Effects on cell and tissue processes:
- 3,5-dicaffeoylquinic acid methyl ester inhibits the reaction [Hydrogen Peroxide results in increased lipid oxidation], in PC12 Cells (PMID 25451577)
- 3,5-dicaffeoylquinic acid methyl ester results in increased negative regulation of estradiol secretion, in Granulosa Cells (PMID 29899696)
- 3,5-dicaffeoylquinic acid methyl ester inhibits the reaction [Hydrogen Peroxide results in increased positive regulation of apoptotic process], in PC12 Cells (PMID 25451577)
- 3,5-dicaffeoylquinic acid methyl ester inhibits the reaction [Hydrogen Peroxide results in increased positive regulation of ERK1 and ERK2 cascade], in PC12 Cells (PMID 25451577)
- 3,5-dicaffeoylquinic acid methyl ester inhibits the reaction [Hydrogen Peroxide results in decreased positive regulation of glutathione peroxidase activity], in PC12 Cells (PMID 25451577)
- 3,5-dicaffeoylquinic acid methyl ester inhibits the reaction [Hydrogen Peroxide results in decreased positive regulation of mitochondrial membrane potential], in PC12 Cells (PMID 25451577)
- 3,5-dicaffeoylquinic acid methyl ester inhibits the reaction [Hydrogen Peroxide results in increased positive regulation of NIK/NF-kappaB signaling], in PC12 Cells (PMID 25451577)
- 3,5-dicaffeoylquinic acid methyl ester inhibits the reaction [Hydrogen Peroxide results in increased positive regulation of p38MAPK cascade], in PC12 Cells (PMID 25451577)
- 3,5-dicaffeoylquinic acid methyl ester inhibits the reaction [Hydrogen Peroxide results in decreased positive regulation of superoxide dismutase activity], in PC12 Cells (PMID 25451577)
- 3,5-dicaffeoylquinic acid methyl ester inhibits the reaction [Hydrogen Peroxide results in increased protein oxidation], in PC12 Cells (PMID 25451577)
